Organism: Escherichia coli K-12 MG1655
General function: Involved in NADH dehydrogenase (ubiquinone) activity
Specific function: Specific function unknown

## Metabolites
Carbon dioxide; Formic acid; Hydrogen (gas); Hydrogen ion; Ubiquinol-8; Ubiquinone-8

## Gene Ontology
Function: 4 iron, 4 sulfur cluster binding; binding; catalytic activity; cofactor binding; iron-sulfur cluster binding; metal cluster binding; NADH dehydrogenase (quinone) activity; NADH dehydrogenase (ubiquinone) activity; NADH dehydrogenase activity; oxidoreductase activity; oxidoreductase activity, acting on NADH or NADPH; quinone binding
Process: metabolic process; oxidation reduction

## References
PMID 9278503, PMID 2187144, PMID 16738553

Protein: Formate hydrogenlyase subunit 7 (hycG, b2719, UniProt P16433); also called FHL subunit 7, Hydrogenase-3 component G